Ortholog: sulfotransferase
KEGG ortholog K13472
Symbol: raxST

Pathways:
* Plant-pathogen interaction (map04626)

References:
* da Silva FG et al. Bacterial genes involved in type I secretion and sulfation are required to elicit the rice Xa21-mediated innate immune response. Mol Plant Microbe Interact 17:593-601 (2004) PMID:15195942
